A compound

## Properties
* Formula: C7H14N4O5
* Exact mass: 234.0964
* Mol weight: 234.21

## Reactions
* N(omega)-Methyl-L-arginine + 2 NADH + 2 H+ + 3 Oxygen <=> this compound + 2 NAD+ + 3 H2O (R12921, EC 1.14.13.250)
* N(delta),N'(omega)-Dihydroxy-N(omega)-methyl-L-arginine + Oxygen <=> this compound + H2O (R12924, EC 1.14.13.250)

This compound is N(delta)-Hydroxy-N(omega)-methyl-N(omega)-nitroso-L-citrulline.
KEGG compound C22422

## Cross-references
* PubChem: 497619781
